representative whole plasma DHA-derived icosanoids

Organisms with evidence: not recorded in this copy
Source: MetaCyc
The source copy stores no step order; order and directions below are inferred from shared metabolites.

Identifier: PWY-8412
Pathway class: Icosanoid Metabolism
Expected taxonomic range: Mammalia

Reaction steps:
1. (4Z,7Z,10Z,13Z,16Z,19Z)-docosahexaenoate + oxygen => (4S)-HpDHA (EC 1.13.11.34; RXN-23501)
   enzyme: 5-lipoxygenase, gene not recorded
2. (4S)-HpDHA + 2 glutathione => 4-HDoHE + glutathione disulfide + H2O (EC 1.11.1.12; RXN-23503)
   enzyme: phospholipid-hydroperoxide glutathione peroxidase GPX4, gene not recorded
3. (4Z,7Z,10Z,13Z,16Z,19Z)-docosahexaenoate + oxygen => (7S)-HpDHA (EC 1.13.11.34; RXN-23007)
   enzyme: 5-lipoxygenase, gene not recorded
4. (7S)-HpDHA + 2 glutathione => 7-HDoHE + glutathione disulfide + H2O (EC 1.11.1.12; RXN-23504)
   enzyme: phospholipid-hydroperoxide glutathione peroxidase GPX4, gene not recorded
5. (4Z,7Z,10Z,13Z,16Z,19Z)-docosahexaenoate + oxygen + a reduced unknown electron carrier + H+ => 13-HDoHE + H2O + an oxidized unknown electron carrier (EC 1.14.99.-; RXN-23023)
   enzyme: COX2, gene not recorded
6. (4Z,7Z,10Z,13Z,16Z,19Z)-docosahexaenoate + oxygen + a reduced unknown electron carrier => 20-HDoHE + H2O + an oxidized unknown electron carrier (RXN-23511; spontaneous)
7. (4Z,7Z,10Z,13Z,16Z,19Z)-docosahexaenoate + oxygen + a reduced unknown electron carrier => 10-HDoHE + H2O + an oxidized unknown electron carrier (RXN-23510; spontaneous)
8. reaction without a stored equation (RXN-23572)
9. reaction without a stored equation (RXN-23573)
10. reaction without a stored equation (RXN-23574)
11. reaction without a stored equation (RXN-23575)
12. reaction without a stored equation (RXN-23571)
